MNXR143862: steviol 19-O-UDP glucosyltransferase

Reaction: UDP + 19-O-beta-glucopyranosyl-steviol = UDP-alpha-D-glucose + steviol
Mass and charge balanced.
Compounds:
- UDP (MNXM1102128; chebi:58223), C9H11N2O12P2, charge -3, SMILES O=C1C=CN([C@@H]2O[C@H](COP(=O)([O-])OP(=O)([O-])[O-])[C@@H](O)[C@H]2O)C(=O)N1
- 19-O-beta-glucopyranosyl-steviol (MNXM819877; metacycM:CPD-14508), C26H40O8, charge 0, SMILES C=C1C[C@@]23CC[C@H]4[C@@](C)(CCC[C@@]4(C)C(=O)O[C@@H]4O[C@H](CO)[C@@H](O)[C@H](O)[C@H]4O)[C@@H]2CC[C@]1(O)C3
- UDP-alpha-D-glucose (MNXM1364019; chebi:58885), C15H22N2O17P2, charge -2, SMILES O=C1C=CN([C@@H]2O[C@H](COP(=O)([O-])OP(=O)([O-])O[C@H]3O[C@H](CO)[C@@H](O)[C@H](O)[C@H]3O)[C@@H](O)[C@H]2O)C(=O)N1
- steviol (MNXM740647; chebi:145011), C20H29O3, charge -1, SMILES C=C1C[C@@]23CC[C@H]4[C@@](C)(CCC[C@@]4(C)C(=O)[O-])[C@@H]2CC[C@]1(O)C3
EC numbers: 2.4.1

The same reaction in each source database:
- MetaCyc RXN-13520 (steviol 19-O-UDP glucosyltransferase): UDP-alpha-D-glucose + steviol => UDP + 19-O-beta-glucopyranosyl-steviol
- ModelSEED rxn45629 (steviol 19-O-UDP glucosyltransferase): UDP-glucose + H+ + (14alpha)-13-hydroxykaur-16-en-18-oic-acid = UDP + 19-O-beta-glucopyranosyl-steviol
